Purine metabolism
Organism: Homo sapiens
Source: KEGG-PC, pathway

Members (54):
- ADA, ADCY3, ADK, ADSL, ADSS2, AK4, ALLC, AMPD1, APRT, ATIC, B3KRZ3, B4DDQ8, B4DNK4, B7Z226, BPNT1, DCK, DGUOK, E5KSL6, ENPP1, ENTPD2, ENTPD3, ENTPD5, FHIT, GART, GDA, GMPS, GUCY2D, GUK1, H0YNJ6, HPRT1, ITPA, NME5, NT5C, NTPCR, NUDT16, NUDT2, NUDT5, PAICS, PAPOLA, PAPSS2, PFAS, PNP, PNPT1, POLE, POLR3K, PPAT, PRPS2, PRUNE1, Q9UG47, RRM1
- TYMP, URAD, W0NWJ0, XDH